# mediator of RNA polymerase II transcription subunit 22
KEGG ortholog K15139
Symbol: MED22

Functional classification
* KEGG Orthology (KO) > Brite Hierarchies > Protein families: genetic information processing > Transcription machinery
* Transcription machinery > Eukaryotic type > RNA polymerase II system > Mediator complex > Head

Genes in model organisms
* Homo sapiens (human): MED22
* Mus musculus (house mouse): Med22
* Drosophila melanogaster (fruit fly): MED22, CG32971
* Caenorhabditis elegans (nematode): mdt-22
* Arabidopsis thaliana (thale cress): MED22B, AT1G16430
* Rattus norvegicus (rat): Med22
* Danio rerio (zebrafish): med22
* Oryza sativa japonica (Japanese rice): 4325800, 4345849

References
* Gu JY et al. Novel Mediator proteins of the small Mediator complex in Drosophila SL2 cells. J Biol Chem 277:27154-61 (2002) doi:10.1074/jbc.M204144200
